Ebna1bp2: innate immunity interactions
Curated in InnateDB. Organism: Mus musculus.

- Eed physically associates with Ebna1bp2 (physical association). coimmunoprecipitation, stem cell, embryo, PMID 24457600